CDKN2A
Type: protein
Organism: Homo sapiens
Identifier: Q8N726
Protein name: Tumor suppressor ARF

Curated causal relations that act on it:
1. DNA_damage (stimulus) up-regulates the activity of CDKN2A (indirect).
  Evidence (PMID 25101116; Homo sapiens): ARF: a versatile DNA damage response ally at the crossroads of development and tumorigenesis. Alternative reading frame (ARF) is a tumor suppressor protein that senses oncogenic and other stressogenic signals. It can trigger p53-dependent and -independent responses with cell cycle arrest and apoptosis induction being the most prominent ones.
2. NPM1 (Nucleophosmin) up-regulates the activity of CDKN2A by binding.
  Evidence (PMID 16199867; Mus musculus): The Arf-NPM interaction seems to be critical in regulating the stability of both proteins. Arf, in fact, induces polyubiquitination and degradation of NPM and inhibits its effects on ribogenesis (18). NPM, instead, protects Arf from degradation and, surprisingly, antagonizes its ability to inhibit cell division
3. RUNX1 (Runt-related transcription factor 1) increases the expression of CDKN2A by transcriptional regulation (indirect).
  Evidence (PMID 12091906; Homo sapiens): AML1 binds to a six base pair DNA sequence (TGT/cGGT) that is present in many hematopoietic-specific genes.The p53 promoter does not contain any perfect AML1 DNA-binding sites (TGT/cGGT), but the human p14ARF promoter contains eight such sites (Fig. 1a), as well as multiple sites that match the broader consensus sequence (PyGPy/AGGT) or that have a single change from the consensus site.AML1 regulates the p14ARF promoter through an AML1 consensus DNA-binding site.
4. MKRN1 (E3 ubiquitin-protein ligase makorin-1) destabilizes CDKN2A by polyubiquitination.
  Evidence (PMID 23104211; Homo sapiens, NCI-H1299 cell): Biochemical analyses confirmed that MKRN1 targets p14ARF for ubiquitination and subsequent proteasome-dependent degradation.The Skp1-Cul1-F-box-protein44 (SCF(FBXO44)) complex ubiquitinates full-length BRCA1 in vitro.
5. AML1-ETO (fusion protein) down-regulates CDKN2A by transcriptional regulation.
  Evidence (PMID 12091906; Homo sapiens): We have identified the p14(ARF) tumor suppressor, a mediator of the p53 oncogene checkpoint, as a direct transcriptional target of AML1 ETO.
6. BMI1 (Polycomb complex protein BMI-1) represses the expression of CDKN2A by transcriptional regulation (indirect).
  Evidence (PMID 20551323; Homo sapiens): One important pathway in which bmi-1 acts to promote the overall growth of mice and cellular proliferation includes cdkn2a;bmi-1 represses the expression of cdkn2a, which encodes two cyclin-dependent kinase inhibitors, p16ink4a (p16) and p19arf
7. Polycomb repressive complex 2 (complex: EED, RBBP4, SUZ12, EZH2, AEBP2) represses the expression of CDKN2A by transcriptional regulation.
  Evidence (PMID 22469984; Homo sapiens): The requirement for PRC2 in leukemia is partly because of its role in direct transcriptional repression of genes that limit the self-renewal potential of hematopoietic cells, including Cdkn2a
8. TBX2 (T-box transcription factor TBX2) represses the expression of CDKN2A by transcriptional regulation.
  Evidence (PMID 25211658; Homo sapiens): TBX2 and TBX3 function as transcriptional repressors and both have been shown to inhibit myogenesis (Carlson et al, 2002; Zhu et al, 2014). Abnormal expression of TBX2 has been reported in several cancers including breast, pancreas, and melanoma, where it has been shown to drive proliferation (reviewed in Abrahams et al (2010)). As has been previously shown in other cell types, TBX2 was found to induce a downregulation of p14/19ARF and function as a direct repressor of p21 in RMS
9. TBX3 (T-box transcription factor TBX3) represses the expression of CDKN2A by transcriptional regulation.
  Evidence (PMID 25211658; Homo sapiens): TBX2 and TBX3 function as transcriptional repressors and both have been shown to inhibit myogenesis (Carlson et al, 2002; Zhu et al, 2014). Abnormal expression of TBX2 has been reported in several cancers including breast, pancreas, and melanoma, where it has been shown to drive proliferation (reviewed in Abrahams et al (2010)). As has been previously shown in other cell types, TBX2 was found to induce a downregulation of p14/19ARF and function as a direct repressor of p21 in RMS
10. ZBTB7A (Zinc finger and BTB domain-containing protein 7A) represses the expression of CDKN2A by transcriptional regulation (indirect).
  Evidence (PMID 15662416; Homo sapiens): Pokemon can specifically repress the transcription of the tumour suppressor gene ARF through direct binding.
11. ZNF304 (Zinc finger protein 304) represses the expression of CDKN2A by transcriptional regulation.
  Evidence (PMID 24623306; Homo sapiens, DLD-1 cell): Finally, we show that ZNF304 also directs transcriptional silencing of INK4-ARF in human embryonic stem cells.
12. TRIP12 (E3 ubiquitin-protein ligase TRIP12) destabilizes CDKN2A by ubiquitination.
  Evidence (PMID 20208519; Homo sapiens, HEK-293 cell): ULF interacts with ARF both in vitro and in vivo and promotes the lysine-independent ubiquitylation and degradation of ARF.